2,4-diacetamido-2,4,6-trideoxy-D-mannopyranose (cpd23762) in ModelSEED biochemistry

formula C10H18N2O5, charge 0, mass 246.0; SMILES CC(=O)N[C@H]1[C@H](O)[C@H](NC(C)=O)[C@@H](O)O[C@@H]1C; InChIKey NRXWTRNYICXMBF-UBUKNDCTSA-N

Synonyms: 2,4-Diacetamido-2,4,6-trideoxy-alpha-D-mannopyranose; 2,4-diacetamido-2,4,6-trideoxy-alpha-D-mannopyranose; 2,4-diacetamido-2,4,6-trideoxy-alpha-D-mannose

KEGG C20424; MetaCyc CPD-13165; ChEBI 68645

Formed in:
- H2O + GDP-2,4-diacetamido-2,4,6-trideoxy-alpha-D-glucopyranose => GDP + H+ + 2,4-diacetamido-2,4,6-trideoxy-D-mannopyranose (rxn22646, EC 3.2.1.-)
- H2O + UDP-2,4-diacetamido-2,4,6-trideoxy-alpha-D-glucopyranose => UDP + H+ + 2,4-diacetamido-2,4,6-trideoxy-D-mannopyranose (rxn40065, EC 3.2.1.184)
Consumed in:
- H2O + Phosphoenolpyruvate + 2,4-diacetamido-2,4,6-trideoxy-D-mannopyranose => Phosphate + 5,7-diacetamido-3,5,7,9-tetradeoxy-D-glycero-D-galacto-nonulopyranosonic acid (rxn22647, EC 2.5.1.101)